malleilactone, bis-malleicyprol, malleicyprol biosynthetic gene cluster from Burkholderia thailandensis E264; ATCC 700388 (MIBiG BGC0001102)

Organism: Burkholderia thailandensis E264; ATCC 700388 (NCBI taxon 271848)
Biosynthetic class: NRPS, Type I (thioesterases BTH_II2088 (Type I); release by reductive release); PKS, Type I
Locus: CP000085.1, positions 2543245-2580940. Evidence linking the locus to the compound: Knock-out studies; Enzymatic assays; Heterologous expression; Gene expression correlated with compound production
Annotation: completeness complete, quality questionable.

Compounds
- malleilactone: also called burkholderic acid; C18H26O4, 306.1831 Da; SMILES CCCCCCC\C=C(/C)\C(\O)=C1/C=C(OC1=O)C(=O)CC; bioactivity: antibacterial, cytotoxic, siderophore, surfactant; database ids pubchem:136229184, npatlas:NPA013598
- bis-malleicyprol: C36H52O8, 612.3662 Da; SMILES CCCCCCC/C=C(\C)C(=O)C1=CC(C2C(C(=O)/C(C)=C/CCCCCCC)C(=O)OC2C2(O)CC2)(C2(O)CC2)OC1=O
- malleicyprol: C18H26O4, 306.1831 Da; SMILES CCCCCCC/C=C(\C)C(=O)C1=CC(C2(O)CC2)OC1=O

Putative gene functions: BurR: LuxR-type regulator, BurA: Gonyol-Synthetase (NRPS/PKS), BurB: methyltransferase, BurC: hydroxylase, BurD: aminotransferase, BurE: dehydrogenase, BurF: NRPS/PKS, BurG: reductoisomerase, BurH: FkbH-like protein, BurI: decarboxylase, BurJ: acyl-CoA ligase, BurK: unknown, BurL: acyltransferase, BurM: acyl-CoA ligase, BurN: efflux carrier protein

Genes, in cluster order
- burR (BTH_II2087, ABC34352.1; 425 aa, - strand): LuxR-type regulator. predicted role: regulatory
- BTH_II2088 (ABC36203.1; 2792 aa, + strand): thiotemplate mechanism natural product synthetase. predicted role: biosynthetic; domain order Thioesterase - AMP-binding - PCP - PKS_KS(Trans-AT-KS) - PKS_AT - Thioesterase - PKS_KR
- BTH_II2089 (ABC34581.1; 172 aa, + strand): conserved hypothetical protein
- BTH_II2090 (ABC35239.1; 464 aa, + strand): syringomycin synthesis regulator SyrP, putative. predicted role: biosynthetic, additional; domain order TauD
- BTH_II2091 (ABC35627.1; 473 aa, + strand): adenosylmethionine-8-amino-7-oxononanoate aminotransferase, putative. predicted role: biosynthetic, additional; domain order Aminotran_3
- BTH_II2092 (ABC35115.1; 470 aa, + strand): aldehyde dehydrogenase family protein. predicted role: biosynthetic, additional; domains Aldedh
- BTH_II2093 (ABC35796.1; 4048 aa, + strand): polyketide synthase, putative. predicted role: biosynthetic; domain order ACP - PKS_KS(Trans-AT-KS) - PKS_DHt - PKS_DH2 - PKS_KR - cMT - PKS_PP - PKS_KS(Trans-AT-KS) - Trans-AT_docking - PKS_PP - Condensation_LCL - PCP - TD
- BurG (BTH_II2094, ABC34926.1; 353 aa, + strand): NAD+-dependent ketol-acid reductoisomerase. predicted role: biosynthetic, additional; domains 2-Hacid_dh_C; EC 1.1.1.86
- BTH_II2095 (ABC34723.1; 907 aa, + strand): diaminopimelate decarboxylase, putative. predicted role: biosynthetic, additional; domains Orn_Arg_deC_N, Orn_DAP_Arg_deC
- BTH_II2096 (ABC34346.1; 622 aa, + strand): long-chain-fatty-acid--CoA ligase, putative. predicted role: biosynthetic, additional; domain order AMP-binding
- BTH_II2097 (ABC34855.1; 143 aa, + strand): lipoprotein, putative
- fabD-2 (BTH_II2098, ABC35574.1; 299 aa, + strand): malonyl CoA-acyl carrier protein transacylase. predicted role: biosynthetic; domain order PKS_AT; EC 2.3.1.39
- BTH_II2099 (ABC35922.1; 622 aa, + strand): AMP-binding domain protein. predicted role: biosynthetic, additional; domain order CAL_domain
- BTH_II2100 (ABC35961.1; 299 aa, + strand): auxin efflux carrier, putative

Assembly line
Module 1 on BTH_II2093 (PKS trans at): ketosynthase - dehydratase - ketoreductase - methyltransferase - ACP - ACP
Module 2 on BTH_II2093 (PKS trans at): ketosynthase - ACP
Module 3 on BTH_II2088 (NRPS type1): adenylation selecting propionic acid [Structure-based inference]
Module 4 on BTH_II2088 (PKS modular): ketosynthase - acyltransferase - thioesterase - ketoreductase

References: PMID 32314848, PMID 31353766, PMID 23055407, PMID 22765305